Dimethylallyl diphosphate = Isopentenyl diphosphate ( Steroids metabolism )

Organism: Homo sapiens
Source: INOH (Pathway Commons 12) MI0031674

Steps:

Reaction 1: Isomerization
Reaction: Isopentenyl diphosphate <=> Dimethylallyl diphosphate
Compartment: cell
Catalysed by: IDI1 | IDI2
Where:
  Dimethylallyl diphosphate = prenyl diphosphate

Participating genes (2): IDI1, IDI2